Regulon: NiaR regulon
Organism: Thermosipho melanesiensis BI429
Source: RegPrecise 3
Regulator type: Transcription factor
Regulation mode: repressor
Size: 2 genes in 1 operons
Method: comparative genomics reconstruction; positions are relative to the first gene's start codon
Biological process: NAD biosynthesis
Effector: Niacin
Regulator family: NiaR
Regulator locus tag: Tmel_0091
Regulog: NiaR - Thermotogales

Regulated operons:
- niaR-niaP. Site: TTGACATTTGCTGTTAA at -46 (score 5). Genes: niaR (Tmel_0091): NAD biosynthesis transcription regulator, HTH_11 family; niaP (Tmel_0090): Niacin transporter NiaP.
